cAMP-responsive element modulator (gene CREM, UniProt Q03060, HMDBP02421, locus 10p11.21); also called ICER, Inducible cAMP early repressor

Organism: Homo sapiens
Location: Nucleus
General function: Involved in sequence-specific DNA binding transcription factor activity
Specific function: Transcriptional regulator that binds the cAMP response element (CRE), a sequence present in many viral and cellular promoters. Isoforms are either transcriptional activators or repressors. Plays a role in spermatogenesis and is involved in spermatid maturation
Domains: bZIP_1 (PF00170), pKID (PF02173)

Associated metabolites:
Cyclic AMP

Gene Ontology:
Component: nucleus; intracellular membrane-bounded organelle; membrane-bounded organelle; organelle
Function: sequence-specific dna binding; sequence-specific dna binding transcription factor activity; protein dimerization activity; dna binding; binding; protein binding; nucleic acid binding
Process: biological regulation; regulation of transcription, dna-dependent; regulation of transcription; regulation of gene expression; regulation of macromolecule metabolic process; regulation of metabolic process; regulation of biological process

References:
PMID 14702039, PMID 15489334, PMID 18669648, PMID 15164054, PMID 18220336, PMID 10373550, PMID 8206879, PMID 8622971, PMID 12397208, PMID 7916662, PMID 1461747, PMID 16143638, PMID 11044457, PMID 14511788